Activation of Na-permeable kainate receptors

Organism: Homo sapiens
Source: Reactome R-HSA-451307; GO: chemical synaptic transmission (GO:0007268)

Kainate receptors that are formed by subunits GRIK1 and or GRIK2 that are edited at the Q/R and other editing sites in GRIK2 are Ca2+ impermeable. They permit the passage of Na+ ions. Glutamine in GRIK1 at position 636 is replaced by arginine by an editing step which occurs posttranscriptioanlly. GRIK2 is glutamine 621 is edited to arginine. GRIK2 is also edited at 571 (Y/C) where a tyrosine residue is changed to cysteine and 567 (I/V) where an isoleucine is changed to valine. All three sites are edited postranscriptionally. A fully edited GRIK2 at all three sites is impermeable to calcium ions.
Evidence (PubMed): 16847640

Part of: Ionotropic activity of kainate receptors

Steps (the source gives no order; links and order are inferred where one step's product is used by another):

Step 1. Edited Kainate Receptor binds glutamate
Equation: L-Glu [extracellular region] + Edited Kainate receptors [plasma membrane] -> Edited Kainate Receptor-glutamate complex [plasma membrane]
Kainate receptors bind glutamate in the ligand binding domain in the extracellular, N terminal region.
Where:
  L-Glu = L-glutamate(1-)
  Edited Kainate receptors = complex of Edited GRIK2 homomer, Edited GRIK1 and GRIK2 heteroteramer, Edited GRIK1 homomer
  Edited GRIK2 homomer = complex of 2 Cl-, 4 Edited GRIK2 (GluR6)
  Edited GRIK2 (GluR6): with L-glutamine 621 mutated, 3-(S-L-cysteinyl)-L-tyrosine at 571, L-isoleucine 567 mutated
  Edited GRIK1 and GRIK2 heteroteramer = complex of 2 Edited GRIK 1 (GluR5) (GRIK1), 2 Cl-, 2 Edited GRIK2 (GluR6)
  Edited GRIK 1 (GluR5) (GRIK1): with L-glutamine 636 mutated
  Edited GRIK1 homomer = complex of 4 Edited GRIK 1 (GluR5) (GRIK1), 2 Cl-
  Edited Kainate Receptor-glutamate complex = complex of L-Glu, Edited Kainate receptors
Evidence (PubMed): 19342380
Follows, from another pathway: Release of L-Glutamate at the synapse (in Glutamate Neurotransmitter Release Cycle)
Followed by: step 2

Step 2. Activation of Edited Kainate receptors
Equation: Na+ [extracellular region] -> Na+ [cytosol]
Catalysed by: Edited Kainate Receptor-glutamate complex [plasma membrane], ligand-gated monoatomic ion channel activity
The activation of Kainate receptors by glutamate in the postsynaptic neuron leads to influx of Na+ ions resulting in depolarization of the postsynaptic membrane.
Evidence (PubMed): 16221857

Genes (2): GRIK1, GRIK2